Cinanserin
Homo sapiens, Comparative Toxicogenomics Database, MeSH D002928

Effects on cell and tissue processes:
- [Cinanserin co-treated with Tretinoin] results in increased cell death, in Lung, Cell Line, Tumor (PMID 26498558)
